Striatal transcriptome of a mouse model of ADHD reveals a pattern of synaptic remodeling
Striatal transcriptome of a mouse model of ADHD reveals a pattern of synaptic remodeling. Anastasia M. Sorokina, et al. PLoS One. 2018;13(8):e0201553. PMC6093675, F6

A synthesis from the literature of known protein interactions in the Wnt pathway for significantly differentially expressed genes between lines is shown. Orange indicates the gene for the protein was upregulated in the High-Active relative to Control mice. Blue identifies canonical Wnt proteins. Lines extending from one node toward another indicate the former regulates the latter. Arrows indicate positive regulation, whereas terminals (flat, perpendicular ends) indicate negative regulation.

Automatic matches of the figure's words to Homo sapiens gene names (unchecked): GSK3B, CTNNBIP1, DPYSL5, RASSF8, AMOTL2, CTNNB1
